Particulate Matter (part 21 of 42)
Mus musculus, Comparative Toxicogenomics Database, MeSH D052638

- [Particulate Matter results in decreased expression of MIR494] which results in increased expression of YTHDF2 protein (PMID 34735003)
- [Air Pollutants results in increased abundance of Particulate Matter] which results in decreased expression of MIR499 mRNA (PMID 34356074)
- [Particulate Matter co-treated with Sulfur Dioxide co-treated with Nitrogen Dioxide] results in decreased expression of MIR500 mRNA (PMID 30090456)
- [Particulate Matter co-treated with Sulfur Dioxide co-treated with Nitrogen Dioxide] results in decreased expression of MIR504 mRNA (PMID 30090456)
- [Air Pollutants results in increased abundance of Particulate Matter] which results in decreased expression of MIR5108 mRNA (PMID 29883952)
- [Air Pollutants results in increased abundance of Particulate Matter] which results in decreased expression of MIR511 mRNA (PMID 34356074)
- [Air Pollutants results in increased abundance of Particulate Matter] which results in increased expression of MIR511 mRNA (PMID 34416640)
- [Air Pollutants results in increased abundance of Particulate Matter] which results in increased expression of MIR5120 mRNA (PMID 29883952)
- [Air Pollutants results in increased abundance of Particulate Matter] which results in decreased expression of MIR541 mRNA (PMID 29883952)
- [Air Pollutants results in increased abundance of Particulate Matter] which results in decreased expression of MIR5619 mRNA (PMID 34356074)
- [Air Pollutants results in increased abundance of Particulate Matter] which results in decreased expression of MIR6239 mRNA (PMID 34356074)
- [Air Pollutants results in increased abundance of Particulate Matter] which results in increased expression of MIR6539 mRNA (PMID 34356074)
- [Air Pollutants results in increased abundance of Particulate Matter] which results in decreased expression of MIR667 mRNA (PMID 29883952)
- [Air Pollutants results in increased abundance of Particulate Matter] which results in decreased expression of MIR669D mRNA (PMID 29883952)
- [Air Pollutants results in increased abundance of Particulate Matter] which results in decreased expression of MIR674 mRNA (PMID 34416640)
- [Particulate Matter co-treated with Sulfur Dioxide co-treated with Nitrogen Dioxide] results in decreased expression of MIR674 mRNA (PMID 30090456)
- [Air Pollutants results in increased abundance of Particulate Matter] which results in decreased expression of MIR676 mRNA (PMID 34416640)
- [Air Pollutants results in increased abundance of Particulate Matter] which results in increased expression of MIR677 mRNA (PMID 34416640)
- [Air Pollutants results in increased abundance of Particulate Matter] which results in decreased expression of MIR700 mRNA (PMID 34356074)
- [Air Pollutants results in increased abundance of Particulate Matter] which results in increased expression of MIR7043 mRNA (PMID 34356074)
- [Air Pollutants results in increased abundance of Particulate Matter] which results in decreased expression of MIR708 mRNA (PMID 34356074)
- [Air Pollutants results in increased abundance of Particulate Matter] which results in decreased expression of MIR7649 mRNA (PMID 34356074)
- [Air Pollutants results in increased abundance of Particulate Matter] which results in increased expression of MIR7654 mRNA (PMID 34356074)
- [Air Pollutants results in increased abundance of Particulate Matter] which results in increased expression of MIR7B mRNA (PMID 34356074)
- [Air Pollutants results in increased abundance of Particulate Matter] which results in increased expression of MIR877 mRNA (PMID 34356074)
- [Air Pollutants results in increased abundance of Particulate Matter] which affects the expression of MIR9-1 mRNA (PMID 32636363)
- [Air Pollutants results in increased abundance of Particulate Matter] which results in increased expression of MIR92-1 mRNA (PMID 34416640)
- [Air Pollutants results in increased abundance of Particulate Matter] which results in decreased expression of MIRLET7D mRNA (PMID 34416640)
- [Particulate Matter co-treated with Sulfur Dioxide co-treated with Nitrogen Dioxide] results in decreased expression of MIRLET7E mRNA (PMID 30090456)
- [Air Pollutants results in increased abundance of Particulate Matter] which results in decreased expression of MIS18BP1 mRNA (PMID 36008994)
- [Air Pollutants results in increased abundance of Particulate Matter] which results in decreased expression of MISP mRNA (PMID 29883952)
- [Air Pollutants results in increased abundance of Particulate Matter] which results in decreased expression of MKI67 mRNA (PMID 36008994)
- [Air Pollutants results in increased abundance of Particulate Matter] which results in increased expression of MKKS mRNA (PMID 32579111)
- [Vehicle Emissions results in increased abundance of Particulate Matter] which results in increased expression of MKX mRNA (PMID 34429070)
- [Air Pollutants results in increased abundance of Particulate Matter] which results in decreased expression of MLC1 mRNA (PMID 29883952)
- [Air Pollutants results in increased abundance of Particulate Matter] which results in increased expression of MLC1 mRNA (PMID 32579111)
- [Particulate Matter results in increased abundance of Nitrates] which results in increased expression of MLEC mRNA (PMID 35964746)
- [Particulate Matter results in increased abundance of Nitrates] which results in increased expression of MLF2 mRNA (PMID 35964746)
- [Air Pollutants results in increased abundance of Particulate Matter] which results in increased expression of MLKL mRNA (PMID 36008994)
- [Air Pollutants results in increased abundance of Particulate Matter] which results in increased expression of MLLT1 mRNA (PMID 32579111)
- [Air Pollutants results in increased abundance of Particulate Matter] which results in increased expression of MLLT11 mRNA (PMID 32780721)
- [Air Pollutants results in increased abundance of Particulate Matter] which results in increased expression of MLLT6 mRNA (PMID 32579111)
- [Air Pollutants results in increased abundance of Particulate Matter] which results in increased expression of MLPH mRNA (PMID 39002939)
- [Vehicle Emissions results in increased abundance of Particulate Matter] which results in decreased expression of MLYCD mRNA (PMID 30975218)
- [Air Pollutants results in increased abundance of Particulate Matter] which results in increased expression of MMADHC mRNA (PMID 32579111)
- [Air Pollutants results in increased abundance of Particulate Matter] which results in decreased expression of MMD mRNA (PMID 29883952)
- [Particulate Matter results in increased abundance of Nitrates] which results in increased expression of MMD mRNA (PMID 35964746)
- MME protein affects the susceptibility to Particulate Matter (PMID 21877416)
- [Air Pollutants results in increased abundance of Particulate Matter] which results in increased expression of MMP13 mRNA (PMID 36008994)
- [Air Pollutants results in increased abundance of Particulate Matter] which results in increased expression of MMP17 mRNA (PMID 32579111)
- [Particulate Matter results in increased abundance of Nitrates] which results in increased expression of MMP19 mRNA (PMID 35964746)
- [Vehicle Emissions results in increased abundance of Particulate Matter] which results in decreased expression of MMP19 mRNA (PMID 31568751)
- [Vehicle Emissions results in increased abundance of Particulate Matter] which results in increased expression of MMP19 mRNA (PMID 31568751)
- [asarum oil results in increased abundance of Oils, Volatile] inhibits the reaction [[Ovalbumin co-treated with Particulate Matter] results in increased expression of MMP2 mRNA] (PMID 35335934)
- Dexamethasone inhibits the reaction [[Ovalbumin co-treated with Particulate Matter] results in increased expression of MMP2 mRNA] (PMID 35335934)
- mito-carboxy proxyl inhibits the reaction [Particulate Matter results in increased methylation of MMP2 promoter] (PMID 22355787)
- NLRP3 protein affects the reaction [Particulate Matter results in increased expression of and results in increased secretion of MMP2 protein] (PMID 37919797)
- [Ovalbumin co-treated with Particulate Matter] results in increased expression of MMP2 mRNA (PMID 35335934)
- Particulate Matter results in increased expression of and results in increased secretion of MMP2 protein (PMID 37919797)
- pyrazolanthrone inhibits the reaction [Particulate Matter results in increased methylation of MMP2 promoter] (PMID 22355787)
- [Air Pollutants results in increased abundance of Particulate Matter] which results in increased expression of MMP24 mRNA (PMID 32579111)
- [Particulate Matter results in increased abundance of Nitrates] which results in increased expression of MMP24OS1 mRNA (PMID 35964746)
- [Air Pollutants results in increased abundance of Particulate Matter] which results in decreased expression of MMP28 mRNA (PMID 29883952)
- [[Air Pollutants results in increased abundance of Particulate Matter] which co-treated with Ovalbumin] results in increased expression of MMP3 mRNA (PMID 32846909)
- [Air Pollutants results in increased abundance of Particulate Matter] which results in increased expression of MMP3 mRNA (PMID 30682754)
- [Air Pollutants results in increased abundance of Particulate Matter] which results in increased expression of MMP9 mRNA (PMID 36008994)
- [asarum oil results in increased abundance of Oils, Volatile] inhibits the reaction [[Ovalbumin co-treated with Particulate Matter] results in increased expression of MMP9 mRNA] (PMID 35335934)
- Dexamethasone inhibits the reaction [[Ovalbumin co-treated with Particulate Matter] results in increased expression of MMP9 mRNA] (PMID 35335934)
- [Glucose co-treated with Particulate Matter] results in increased expression of and results in increased secretion of MMP9 protein (PMID 37919797)
- Glucose promotes the reaction [Particulate Matter results in increased expression of MMP9 mRNA] (PMID 37919797)
- necrostatin-1 inhibits the reaction [Particulate Matter results in increased expression of MMP9 mRNA] (PMID 35247514)
- NLRP3 protein affects the reaction [Particulate Matter results in increased expression of and results in increased secretion of MMP9 protein] (PMID 37919797)
- [Ovalbumin co-treated with Particulate Matter] results in increased expression of MMP9 mRNA (PMID 35335934)
- Particulate Matter results in increased expression of and results in increased secretion of MMP9 protein (PMID 37919797)
- [Vehicle Emissions results in increased abundance of Particulate Matter] which results in decreased expression of MMP9 mRNA (PMID 36246901)
- Vitamin D inhibits the reaction [Particulate Matter results in decreased expression of MMP9 protein] (PMID 30698894)
- [Particulate Matter results in increased abundance of Nitrates] which results in increased expression of MMRN1 mRNA (PMID 35964746)
- [Air Pollutants results in increased abundance of Particulate Matter] which results in increased expression of MMUT mRNA (PMID 32579111)
- [Air Pollutants results in increased abundance of Particulate Matter] which results in increased expression of MN1 mRNA (PMID 32579111)
- [Air Pollutants results in increased abundance of Particulate Matter] which results in increased expression of MNDAL mRNA (PMID 36008994)
- [Particulate Matter results in increased abundance of Nitrates] which results in increased expression of MOB3A mRNA (PMID 35964746)
- [Air Pollutants results in increased abundance of Particulate Matter] which affects the expression of MOB3B mRNA (PMID 32636363)
- [Air Pollutants results in increased abundance of Particulate Matter] which results in increased expression of MOG mRNA (PMID 32579111)
- [Particulate Matter results in increased abundance of Nitrates] which results in increased expression of MOGS mRNA (PMID 35964746)
- [Air Pollutants results in increased abundance of Particulate Matter] which results in increased expression of MOK mRNA (PMID 29883952)
- [Air Pollutants results in increased abundance of Particulate Matter] which results in increased expression of MORC2A mRNA (PMID 32579111)
- [Particulate Matter results in increased abundance of Nitrates] which results in increased expression of MORF4L2 mRNA (PMID 35964746)
- [Particulate Matter results in increased abundance of Nitrates] which results in increased expression of MOSMO mRNA (PMID 35964746)
- [Particulate Matter results in increased abundance of Nitrates] which results in increased expression of MOSPD3 mRNA (PMID 35964746)
- [Air Pollutants results in increased abundance of Particulate Matter] which results in increased expression of MOV10 mRNA (PMID 32579111)
- [Air Pollutants results in increased abundance of Particulate Matter] which results in increased expression of MPC1 mRNA (PMID 32579111)
- [Particulate Matter results in increased abundance of Nitrates] which results in increased expression of MPIG6B mRNA (PMID 35964746)
- [Particulate Matter results in increased abundance of Nitrates] which results in increased expression of MPL mRNA (PMID 35964746)
- [Particulate Matter results in increased abundance of Nitrates] which results in increased expression of MPND mRNA (PMID 35964746)
- [Air Pollutants results in increased abundance of Particulate Matter] which results in increased expression of MPO mRNA (PMID 20932730)
- Dexamethasone inhibits the reaction [[Vehicle Emissions results in increased abundance of Particulate Matter] which results in increased activity of MPO protein] (PMID 39067743)
- lupeol inhibits the reaction [[Vehicle Emissions results in increased abundance of Particulate Matter] which results in increased activity of MPO protein] (PMID 39067743)
- Polyphenols inhibits the reaction [[Air Pollutants results in increased abundance of Particulate Matter] which results in increased expression of MPO mRNA] (PMID 20932730)
- [Vehicle Emissions results in increased abundance of Particulate Matter] which results in increased activity of MPO protein (PMID 39067743)
- [Air Pollutants results in increased abundance of Particulate Matter] which results in increased expression of MPP2 mRNA (PMID 32579111)
- [Particulate Matter results in increased abundance of Nitrates] which results in increased expression of MPV17L2 mRNA (PMID 35964746)
- [Soot results in increased abundance of Particulate Matter] which results in decreased expression of MPZ mRNA (PMID 37981204)
- [Air Pollutants results in increased abundance of Particulate Matter] which results in increased expression of MR1 mRNA (PMID 32579111)
- [Air Pollutants results in increased abundance of Particulate Matter] which results in increased expression of MRAS mRNA (PMID 32579111)
- [Air Pollutants results in increased abundance of Particulate Matter] which results in decreased expression of MRC1 mRNA (PMID 36008994)
- [Particulate Matter results in increased abundance of Nitrates] which results in increased expression of MRFAP1 mRNA (PMID 35964746)
- [Air Pollutants results in increased abundance of Particulate Matter] which results in increased expression of MRGPRB1 mRNA (PMID 29883952)
- [Air Pollutants results in increased abundance of Particulate Matter] which results in increased expression of MRGPRF mRNA (PMID 29883952)
- [Air Pollutants results in increased abundance of Particulate Matter] which results in decreased expression of MRM1 mRNA (PMID 29883952)
- [Air Pollutants results in increased abundance of Particulate Matter] which results in increased expression of MROH1 mRNA (PMID 32579111)
- [Particulate Matter results in increased abundance of Nitrates] which results in increased expression of MRPL10 mRNA (PMID 35964746)
- [Particulate Matter results in increased abundance of Nitrates] which results in increased expression of MRPL12 mRNA (PMID 35964746)
- [Particulate Matter results in increased abundance of Nitrates] which results in increased expression of MRPL14 mRNA (PMID 35964746)
- [Air Pollutants results in increased abundance of Particulate Matter] which results in increased expression of MRPL15 mRNA (PMID 29883952)
- [Particulate Matter results in increased abundance of Nitrates] which results in increased expression of MRPL16 mRNA (PMID 35964746)
- [Air Pollutants results in increased abundance of Particulate Matter] which results in increased expression of MRPL17 mRNA (PMID 32579111)
- [Particulate Matter results in increased abundance of Nitrates] which results in increased expression of MRPL21 mRNA (PMID 35964746)
- [Particulate Matter results in increased abundance of Nitrates] which results in increased expression of MRPL22 mRNA (PMID 35964746)
- [Particulate Matter results in increased abundance of Nitrates] which results in increased expression of MRPL23 mRNA (PMID 35964746)
- [Air Pollutants results in increased abundance of Particulate Matter] which results in increased expression of MRPL27 mRNA (PMID 32579111)
- [Particulate Matter results in increased abundance of Nitrates] which results in increased expression of MRPL27 mRNA (PMID 35964746)
- [Particulate Matter results in increased abundance of Nitrates] which results in increased expression of MRPL28 mRNA (PMID 35964746)
- [MRPL33 gene mutant form affects the susceptibility to Particulate Matter] which results in decreased expression of MRPL33 mRNA (PMID 21222557, 21222557)
- [Particulate Matter results in increased abundance of Nitrates] which results in increased expression of MRPL34 mRNA (PMID 35964746)
- [Air Pollutants results in increased abundance of Particulate Matter] which results in increased expression of MRPL35 mRNA (PMID 32579111)
- [Particulate Matter results in increased abundance of Nitrates] which results in increased expression of MRPL36 mRNA (PMID 35964746)
- [Particulate Matter results in increased abundance of Nitrates] which results in increased expression of MRPL38 mRNA (PMID 35964746)
- [Particulate Matter results in increased abundance of Nitrates] which results in increased expression of MRPL39 mRNA (PMID 35964746)
- [Particulate Matter results in increased abundance of Nitrates] which results in increased expression of MRPL4 mRNA (PMID 35964746)
- [Air Pollutants results in increased abundance of Particulate Matter] which results in increased expression of MRPL40 mRNA (PMID 32579111)
- [Particulate Matter results in increased abundance of Nitrates] which results in increased expression of MRPL40 mRNA (PMID 35964746)
- [Particulate Matter results in increased abundance of Nitrates] which results in increased expression of MRPL43 mRNA (PMID 35964746)
- [Particulate Matter results in increased abundance of Nitrates] which results in increased expression of MRPL44 mRNA (PMID 35964746)
- [Air Pollutants results in increased abundance of Particulate Matter] which results in increased expression of MRPL47 mRNA (PMID 32579111)
- [Air Pollutants results in increased abundance of Particulate Matter] which results in increased expression of MRPL48 mRNA (PMID 32579111)
- [Particulate Matter results in increased abundance of Nitrates] which results in increased expression of MRPL49 mRNA (PMID 35964746)
- [Air Pollutants results in increased abundance of Particulate Matter] which results in increased expression of MRPL50 mRNA (PMID 32579111)
- [Air Pollutants results in increased abundance of Particulate Matter] which results in increased expression of MRPL51 mRNA (PMID 32579111)
- [Air Pollutants results in increased abundance of Particulate Matter] which results in increased expression of MRPL57 mRNA (PMID 32579111)
- [Particulate Matter results in increased abundance of Nitrates] which results in increased expression of MRPL9 mRNA (PMID 35964746)
- [Air Pollutants results in increased abundance of Particulate Matter] which results in increased expression of MRPS10 mRNA (PMID 32579111)
- [Particulate Matter results in increased abundance of Nitrates] which results in increased expression of MRPS12 mRNA (PMID 35964746)
- [Particulate Matter results in increased abundance of Nitrates] which results in increased expression of MRPS23 mRNA (PMID 35964746)
- [Air Pollutants results in increased abundance of Particulate Matter] which results in increased expression of MRPS28 mRNA (PMID 32579111)
- [Air Pollutants results in increased abundance of Particulate Matter] which results in increased expression of MRPS30 mRNA (PMID 32579111)
- [Particulate Matter results in increased abundance of Nitrates] which results in increased expression of MRPS30 mRNA (PMID 35964746)
- [Air Pollutants results in increased abundance of Particulate Matter] which results in increased expression of MRPS34 mRNA (PMID 32579111)
- [Air Pollutants results in increased abundance of Particulate Matter] which results in increased expression of MRPS35 mRNA (PMID 32579111)
- [Particulate Matter results in increased abundance of Nitrates] which results in increased expression of MRPS7 mRNA (PMID 35964746)
- [Air Pollutants results in increased abundance of Particulate Matter] which results in increased expression of MRTFA mRNA (PMID 32579111)
- [Air Pollutants results in increased abundance of Particulate Matter] which results in increased expression of MRTFB mRNA (PMID 32579111)
- [Particulate Matter results in increased abundance of Nitrates] which results in increased expression of MS4A1 mRNA (PMID 35964746)
- [[Air Pollutants results in increased abundance of Particulate Matter] which co-treated with Ovalbumin] results in increased expression of MS4A4A mRNA (PMID 32846909)
- [Air Pollutants results in increased abundance of Particulate Matter] which results in decreased expression of MS4A4A mRNA (PMID 36008994)
- [Particulate Matter results in increased abundance of Nitrates] which results in increased expression of MS4A4C mRNA (PMID 35964746)
- [Air Pollutants results in increased abundance of Particulate Matter] which results in decreased expression of MS4A6B mRNA (PMID 36008994)
- [Air Pollutants results in increased abundance of Particulate Matter] which results in decreased expression of MS4A6C mRNA (PMID 36008994)
- [[Air Pollutants results in increased abundance of Particulate Matter] which co-treated with Ovalbumin] results in increased expression of MS4A6D mRNA (PMID 32846909)
- [Air Pollutants results in increased abundance of Particulate Matter] which results in increased expression of MSANTD4 mRNA (PMID 32579111)
- [Particulate Matter results in increased abundance of Nitrates] which results in increased expression of MSH2 mRNA (PMID 35964746)
- [Air Pollutants results in increased abundance of Particulate Matter] which results in increased expression of MSI1 mRNA (PMID 29883952, 32579111)
- [Air Pollutants results in increased abundance of Particulate Matter] which results in increased expression of MSLN mRNA (PMID 32780721)
- [Air Pollutants results in increased abundance of Particulate Matter] which results in decreased expression of MSLNL mRNA (PMID 32579111)
- [Air Pollutants results in increased abundance of Particulate Matter] which results in increased expression of MSMO1 mRNA (PMID 32579111, 32846909)
- [Particulate Matter results in increased abundance of Nitrates] which results in increased expression of MSRA mRNA (PMID 35964746)
- [Air Pollutants results in increased abundance of Particulate Matter] which results in decreased expression of MSS51 mRNA (PMID 20932730, 32579111)
- [lipopolysaccharide, E coli O55-B5 co-treated with Particulate Matter] results in increased expression of MT1 mRNA (PMID 15522845)
- Particulate Matter promotes the reaction [lipopolysaccharide, E coli O55-B5 results in increased expression of MT1 mRNA] (PMID 15522845)
- [lipopolysaccharide, E coli O55-B5 co-treated with Particulate Matter] results in increased expression of MT2 mRNA (PMID 15522845)
- [[Particulate Matter co-treated with Methylene Chloride] results in increased abundance of Polycyclic Aromatic Hydrocarbons] which affects the expression of MT2 mRNA (PMID 29335169)
- [[Particulate Matter co-treated with Water] results in increased abundance of Metals] which affects the expression of MT2 mRNA (PMID 29335169)
- Particulate Matter promotes the reaction [lipopolysaccharide, E coli O55-B5 results in increased expression of MT2 mRNA] (PMID 15522845)
- [Particulate Matter results in increased abundance of Nitrates] which results in increased expression of MTA2 mRNA (PMID 35964746)
- [Vehicle Emissions results in increased abundance of Particulate Matter] which results in decreased expression of MTA3 mRNA (PMID 36246901)
- [Particulate Matter results in increased abundance of Nitrates] which results in increased expression of MTARC2 mRNA (PMID 35964746)
- [Particulate Matter results in increased abundance of Nitrates] which results in increased expression of MTCH1 mRNA (PMID 35964746)
- [Air Pollutants results in increased abundance of Particulate Matter] which results in increased expression of MTCL1 mRNA (PMID 32579111)
- [Air Pollutants results in increased abundance of Particulate Matter] which results in decreased expression of MTFR2 mRNA (PMID 36008994)
- [Particulate Matter results in increased abundance of Nitrates] which results in increased expression of MTHFD1 mRNA (PMID 35964746)
- [Air Pollutants results in increased abundance of Particulate Matter] which results in increased expression of MTHFD1L mRNA (PMID 30682754, 34356074)
- [Vehicle Emissions results in increased abundance of Particulate Matter] which results in increased expression of MTHFD2 mRNA (PMID 31568751)
- [Air Pollutants results in increased abundance of Particulate Matter] which results in decreased expression of MTHFR mRNA (PMID 32780721)
- [Air Pollutants results in increased abundance of Particulate Matter] which results in increased expression of MTHFR mRNA (PMID 32579111)
- [Air Pollutants results in increased abundance of Particulate Matter] which results in increased expression of MTLN mRNA (PMID 32579111)
- [Particulate Matter results in increased abundance of Nitrates] which results in increased expression of MTMR1 mRNA (PMID 35964746)
- [Air Pollutants results in increased abundance of Particulate Matter] which results in increased expression of MTMR12 mRNA (PMID 32579111)
- [Particulate Matter results in increased abundance of Nitrates] which results in increased expression of MTMR14 mRNA (PMID 35964746)
- [Particulate Matter results in increased abundance of Nitrates] which results in increased expression of MTMR4 mRNA (PMID 35964746)
- 2-(4-morpholinyl)-8-phenyl-4H-1-benzopyran-4-one inhibits the reaction [lupeol inhibits the reaction [[Vehicle Emissions results in increased abundance of Particulate Matter] which results in decreased phosphorylation of MTOR protein]] (PMID 39067743)
- [Air Pollutants results in increased abundance of Particulate Matter] which results in decreased expression of MTOR mRNA (PMID 34037319)
- [Air Pollutants results in increased abundance of Particulate Matter] which results in decreased expression of MTOR protein (PMID 34037319)
- [Air Pollutants results in increased abundance of Particulate Matter] which results in increased expression of MTOR mRNA (PMID 32579111)
- lupeol inhibits the reaction [[Vehicle Emissions results in increased abundance of Particulate Matter] which results in decreased phosphorylation of MTOR protein] (PMID 39067743)
- MTOR protein affects the reaction [[Vehicle Emissions results in increased abundance of Particulate Matter] which results in increased expression of TNF protein] (PMID 39067743)
- Oils, Volatile inhibits the reaction [[Air Pollutants results in increased abundance of Particulate Matter] which results in decreased expression of MTOR mRNA] (PMID 34037319)
- Oils, Volatile inhibits the reaction [[Air Pollutants results in increased abundance of Particulate Matter] which results in decreased expression of MTOR protein] (PMID 34037319)
- [Particulate Matter co-treated with Rotenone] results in increased expression of MTOR protein (PMID 33823232)
- Sirolimus inhibits the reaction [[Particulate Matter co-treated with Rotenone] results in increased expression of MTOR protein] (PMID 33823232)
- [Vehicle Emissions results in increased abundance of Particulate Matter] which results in decreased phosphorylation of MTOR protein (PMID 39067743)
- [Particulate Matter results in increased abundance of Nitrates] which results in increased expression of MTPN mRNA (PMID 35964746)
- [Air Pollutants results in increased abundance of Particulate Matter] which results in increased expression of MTREX mRNA (PMID 32579111)
- [Particulate Matter results in increased abundance of Nitrates] which results in increased expression of MTREX mRNA (PMID 35964746)
- [Vehicle Emissions results in increased abundance of Particulate Matter] which results in increased expression of MT-RNR1 mRNA (PMID 31568751)
- [Vehicle Emissions results in increased abundance of Particulate Matter] which results in increased expression of MT-RNR2 mRNA (PMID 31568751)
- [Particulate Matter results in increased abundance of Nitrates] which results in increased expression of MTSS1 mRNA (PMID 35964746)
- [Air Pollutants results in increased abundance of Particulate Matter] which results in increased expression of MTTP mRNA (PMID 29883952)
- necrostatin-1 inhibits the reaction [Particulate Matter results in decreased expression of MUC1 mRNA] (PMID 35247514)
- 10-(6'-plastoquinonyl)decyltriphenylphosphonium inhibits the reaction [Particulate Matter results in decreased expression of MUC16 protein] (PMID 39393465)
- necrostatin-1 inhibits the reaction [Particulate Matter results in decreased expression of MUC16 mRNA] (PMID 35247514)
- [Air Pollutants results in increased abundance of Particulate Matter] which results in decreased expression of MUC2 mRNA (PMID 32579111)
- [Air Pollutants results in increased abundance of Particulate Matter] which results in decreased expression of MUC21 mRNA (PMID 32579111)
